Acrylamide (part 2 of 3)
Mus musculus, Comparative Toxicogenomics Database, MeSH D020106

- Acrylamide results in increased expression of and results in increased lipidation of MAP1LC3B protein (PMID 37172712)
- TFEB protein inhibits the reaction [Acrylamide results in increased expression of and results in increased lipidation of MAP1LC3B protein] (PMID 37172712)
- 2-(2-amino-3-methoxyphenyl)-4H-1-benzopyran-4-one inhibits the reaction [Acrylamide results in increased phosphorylation of MAPK1 protein] (PMID 25531190)
- Acetylcysteine inhibits the reaction [Acrylamide results in increased phosphorylation of MAPK1 protein] (PMID 25531190)
- Acrylamide promotes the reaction [Dietary Fats results in increased phosphorylation of MAPK1 protein] (PMID 30409764)
- Curcumin inhibits the reaction [Acrylamide results in increased phosphorylation of MAPK1 protein] (PMID 31081568)
- 2-(2-amino-3-methoxyphenyl)-4H-1-benzopyran-4-one inhibits the reaction [Acrylamide results in increased phosphorylation of MAPK3 protein] (PMID 25531190)
- Acetylcysteine inhibits the reaction [Acrylamide results in increased phosphorylation of MAPK3 protein] (PMID 25531190)
- Acrylamide promotes the reaction [Dietary Fats results in increased phosphorylation of MAPK3 protein] (PMID 30409764)
- Curcumin inhibits the reaction [Acrylamide results in increased phosphorylation of MAPK3 protein] (PMID 31081568)
- Acetylcysteine inhibits the reaction [Acrylamide results in increased phosphorylation of MAPK8 protein] (PMID 25531190)
- Curcumin inhibits the reaction [Acrylamide results in increased phosphorylation of MAPK8 protein] (PMID 31081568)
- pyrazolanthrone inhibits the reaction [Acrylamide results in increased phosphorylation of MAPK8 protein] (PMID 25531190)
- Acetylcysteine inhibits the reaction [Acrylamide results in increased phosphorylation of MAPK9 protein] (PMID 25531190)
- pyrazolanthrone inhibits the reaction [Acrylamide results in increased phosphorylation of MAPK9 protein] (PMID 25531190)
- NFE2L2 protein affects the reaction [Acrylamide results in increased expression of MRC1 mRNA] (PMID 33872730)
- Acrylamide results in increased expression of and results in increased phosphorylation of NFATC2 protein (PMID 37037409)
- [Acrylamide co-treated with Streptozocin] results in decreased expression of NFE2L2 mRNA (PMID 34896238)
- Acrylamide results in increased expression of and affects the localization of NFE2L2 protein (PMID 32014472)
- NFE2L2 protein affects the reaction [Acrylamide results in increased expression of RETNLA mRNA] (PMID 33872730)
- NFE2L2 protein affects the susceptibility to Acrylamide (PMID 33872730)
- [NFE2L2 protein affects the susceptibility to Acrylamide] which affects the expression of NOS2 mRNA (PMID 33872730)
- [NFE2L2 protein affects the susceptibility to Acrylamide] which affects the expression of TNF mRNA (PMID 33872730)
- NLRP3 gene mutant form promotes the reaction [Acrylamide results in increased expression of and affects the localization of NFE2L2 protein] (PMID 32014472)
- N-(1,2,3,5,6,7-hexahydro-S-indacen-4-ylcarbamoyl)-4-(2-hydroxy-2-propanyl)-2-furansulfonamide inhibits the reaction [Acrylamide results in increased expression of NLRP3 protein] (PMID 31073625, 32014472)
- NLRP3 gene mutant form affects the susceptibility to Acrylamide (PMID 32014472)
- [NLRP3 gene mutant form affects the susceptibility to Acrylamide] which results in increased expression of NQO1 protein (PMID 32014472)
- NLRP3 gene mutant form inhibits the reaction [Acrylamide results in increased expression of NLRP3 protein] (PMID 32014472, 32014472)
- NLRP3 gene mutant form inhibits the reaction [Acrylamide results in increased expression of PYCARD protein] (PMID 32014472)
- NLRP3 protein promotes the reaction [Acrylamide results in increased expression of PYCARD protein] (PMID 32014472)
- Acrylamide inhibits the reaction [Streptozocin results in increased expression of NOS1 mRNA] (PMID 34896238)
- Gallic Acid inhibits the reaction [Acrylamide results in increased secretion of NOS2 protein] (PMID 37037409)
- Acrylamide binds to and affects the metabolism of NSF protein (PMID 17698512)
- Acrylamide inhibits the reaction [Streptozocin results in increased expression of PCK1 mRNA] (PMID 34896238)
- Acrylamide inhibits the reaction [Streptozocin results in increased expression of PPARA mRNA] (PMID 34896238)
- Acrylamide promotes the reaction [Dietary Fats results in increased expression of PPARG mRNA] (PMID 30409764)
- Acrylamide promotes the reaction [Dietary Fats results in increased expression of PPARG protein] (PMID 30409764)
- Acrylamide promotes the reaction [Streptozocin results in increased expression of PTGS2 protein] (PMID 34896238)
- N-(1,2,3,5,6,7-hexahydro-S-indacen-4-ylcarbamoyl)-4-(2-hydroxy-2-propanyl)-2-furansulfonamide inhibits the reaction [Acrylamide results in increased expression of PYCARD protein] (PMID 32014472)
- Acrylamide inhibits the reaction [Streptozocin results in increased expression of SCD1 mRNA] (PMID 34896238)
- Acrylamide inhibits the reaction [SLC14A1 protein affects the transport of Urea] (PMID 17506977)
- SLC14A1 protein affects the transport of Acrylamide (PMID 17506977)
- TFEB protein inhibits the reaction [Acrylamide results in increased expression of SQSTM1 protein] (PMID 37172712)
- Acrylamide inhibits the reaction [Streptozocin results in increased expression of SREBF1 mRNA] (PMID 34896238)
- Acrylamide promotes the reaction [Dietary Fats results in increased expression of SREBF1 protein] (PMID 30409764)
- Acrylamide inhibits the reaction [Streptozocin results in increased expression of SREBF2 mRNA] (PMID 34896238)
- Acrylamide binds to and affects the metabolism of SYT1 protein (PMID 17698512)
- Acrylamide promotes the reaction [Dietary Fats results in increased expression of TFAP2A mRNA] (PMID 30409764)
- Acrylamide results in decreased expression of and affects the localization of TFEB protein (PMID 37172712)
- TLR2 protein promotes the reaction [Acrylamide results in increased secretion of TNF protein] (PMID 37037409)
- ethyl 6-(N-(2-chloro-4-fluorophenyl)sulfamoyl)cyclohex-1-ene-1-carboxylate inhibits the reaction [Acrylamide results in increased expression of TLR4 protein] (PMID 37037409)
- Acrylamide inhibits the reaction [Streptozocin results in increased expression of TNF mRNA] (PMID 34896238)
- ethyl 6-(N-(2-chloro-4-fluorophenyl)sulfamoyl)cyclohex-1-ene-1-carboxylate inhibits the reaction [Acrylamide results in increased secretion of TNF protein] (PMID 37037409)

Effects on cell and tissue processes:
- Acrylamide results in decreased angiogenesis, in Corpus Luteum (PMID 34906654)
- Acrylamide results in increased apoptotic DNA fragmentation, in Testis (PMID 19750022)
- Dietary Fats inhibits the reaction [Acrylamide results in increased apoptotic DNA fragmentation], in Testis (PMID 19750022)
- Acrylamide results in increased apoptotic process, in Leydig Cells, Cell Line (PMID 28067054, 31081568, 36565847)
- Acrylamide results in increased apoptotic process, in Spleen (PMID 29168405)
- Acrylamide results in increased apoptotic process, in Sertoli Cells, Cell Line (PMID 28067054)
- Acrylamide results in increased apoptotic process, in Testis, Leydig Cells (PMID 36565847)
- Acrylamide results in increased apoptotic process, in Neurons, Cell Line, Tumor (PMID 37172712)
- Acrylamide results in increased apoptotic process, in Oocytes (PMID 34569336)
- Acrylamide results in increased apoptotic process, in Ovary (PMID 39082229)
- Carnitine inhibits the reaction [Acrylamide results in increased apoptotic process], in Spleen (PMID 29168405)
- Curcumin inhibits the reaction [Acrylamide results in increased apoptotic process], in Leydig Cells, Cell Line (PMID 31081568)
- TFEB protein inhibits the reaction [Acrylamide results in increased apoptotic process], in Neurons, Cell Line, Tumor (PMID 37172712)
- Acrylamide results in decreased asexual reproduction, in Oocytes (PMID 34569336)
- Acrylamide affects autophagy, in Neurons, Cell Line, Tumor (PMID 37172712)
- Acrylamide results in increased autophagy, in Oocytes (PMID 34569336)
- TFEB protein affects the reaction [Acrylamide affects autophagy], in Neurons, Cell Line, Tumor (PMID 37172712)
- acetylleucyl-leucyl-norleucinal inhibits the reaction [Acrylamide results in decreased axon extension], in Neurons, Cell Line (PMID 37353096)
- Acrylamide results in decreased axon extension, in Neurons, Cell Line (PMID 37353096)
- benzyloxycarbonylleucyl-leucyl-leucine aldehyde inhibits the reaction [Acrylamide results in decreased axon extension], in Neurons, Cell Line (PMID 37353096)
- Acrylamide results in decreased axonogenesis, in Prefrontal Cortex, Adrenergic Neurons, Axons (PMID 33872730)
- Acrylamide results in decreased axonogenesis, in Prefrontal Cortex, Serotonergic Neurons, Axons (PMID 33872730)
- [NFE2L2 protein affects the susceptibility to Acrylamide] which affects axonogenesis, in Prefrontal Cortex, Adrenergic Neurons, Axons (PMID 33872730)
- [NFE2L2 protein affects the susceptibility to Acrylamide] which affects axonogenesis, in Prefrontal Cortex, Serotonergic Neurons, Axons (PMID 33872730)
- Acrylamide results in decreased binding of sperm to zona pellucida, in Oocytes (PMID 34569336)
- Acrylamide affects cell death, in Astrocytes, Cells, Cultured (PMID 28526328)
- Acrylamide results in increased cell death, in Microglia, Cells, Cultured (PMID 28526328)
- Acrylamide affects cellular calcium ion homeostasis, in Neurons, Cell Line, Intracellular Space (PMID 37353096)
- [Acrylamide affects cellular calcium ion homeostasis] which results in increased abundance of Calcium, in Neurons, Cell Line, Intracellular Space (PMID 37353096)
- benzyloxycarbonylleucyl-leucyl-leucine aldehyde inhibits the reaction [[Acrylamide affects cellular calcium ion homeostasis] which results in increased abundance of Calcium], in Neurons, Cell Line, Intracellular Space (PMID 37353096)
- Acrylamide results in decreased cellular metabolic process, in Hepatocytes, Cells, Cultured (PMID 31166132)
- Acrylamide results in decreased cellular metabolic process, in Leydig Cells, Cell Line (PMID 28067054, 31081568, 36565847)
- Acrylamide results in decreased cellular metabolic process, in Sertoli Cells, Cell Line (PMID 28067054)
- Acrylamide results in decreased cellular metabolic process, in Neurons, Cell Line, Tumor (PMID 37172712, 38152866)
- Curcumin inhibits the reaction [Acrylamide results in decreased cellular metabolic process], in Leydig Cells, Cell Line (PMID 31081568)
- Acrylamide results in increased cellular response to DNA damage stimulus, in Liver (PMID 30807115)
- Acrylamide results in increased cellular response to DNA damage stimulus, in Germ Cells (PMID 27174446)
- Acrylamide results in increased cellular response to DNA damage stimulus, in Spermatozoa (PMID 27174446)
- Acrylamide results in increased cellular response to DNA damage stimulus, in Brain (PMID 27853100)
- Acrylamide results in increased cellular response to DNA damage stimulus, in Lung (PMID 30807115)
- Resveratrol inhibits the reaction [Acrylamide results in increased cellular response to DNA damage stimulus], in Germ Cells (PMID 27174446)
- Resveratrol inhibits the reaction [Acrylamide results in increased cellular response to DNA damage stimulus], in Spermatozoa (PMID 27174446)
- Acrylamide results in decreased central nervous system neuron axonogenesis, in Somatosensory Cortex, Adrenergic Neurons, Axons (PMID 37540211)
- IL1B gene mutant form promotes the reaction [Acrylamide results in decreased central nervous system neuron axonogenesis], in Somatosensory Cortex, Adrenergic Neurons, Axons (PMID 37540211)
- Acrylamide promotes the reaction [Dietary Fats results in increased cholesterol biosynthetic process] (PMID 30409764)
- Acrylamide affects cholesterol metabolic process, in Serum (PMID 34896238)
- [Acrylamide affects cholesterol metabolic process] which results in increased abundance of Cholesterol, LDL, in Serum (PMID 34896238)
- Acrylamide inhibits the reaction [[Streptozocin affects cholesterol metabolic process] which results in increased abundance of Cholesterol], in Serum (PMID 34896238)
- Acrylamide inhibits the reaction [[Streptozocin affects cholesterol metabolic process] which results in increased abundance of Cholesterol], in Liver (PMID 34896238)
- Acrylamide inhibits the reaction [[Streptozocin affects cholesterol metabolic process] which results in increased abundance of Cholesterol, HDL], in Serum (PMID 34896238)
- Acrylamide inhibits the reaction [[Streptozocin affects cholesterol metabolic process] which results in increased abundance of Cholesterol, LDL], in Serum (PMID 34896238)
- Acrylamide affects detection of oxidative stress, in Ovary (PMID 34906654)
- Acrylamide affects detection of oxidative stress, in Liver (PMID 34896238)
- [Acrylamide affects detection of oxidative stress] which results in increased abundance of Hydrogen Peroxide, in Ovary (PMID 34906654)
- [Acrylamide affects detection of oxidative stress] which results in increased abundance of Malondialdehyde, in Ovary (PMID 34906654)
- [Acrylamide affects detection of oxidative stress] which results in increased abundance of Malondialdehyde, in Liver (PMID 34896238)
- Acrylamide inhibits the reaction [[Streptozocin affects detection of oxidative stress] which results in increased abundance of Malondialdehyde], in Liver (PMID 34896238)
- Acrylamide results in increased detection of oxidative stress, in Embryo, Mammalian (PMID 36997053)
- Acrylamide results in increased detection of oxidative stress, in Epididymis, Spermatozoa (PMID 20158387)
- Acrylamide results in increased detection of oxidative stress, in Epididymis (PMID 20158387)
- [Acrylamide results in increased detection of oxidative stress] which results in increased abundance of Reactive Oxygen Species, in Embryo, Mammalian (PMID 36997053)
- Dietary Fats promotes the reaction [Acrylamide results in increased detection of oxidative stress], in Epididymis, Spermatozoa (PMID 20158387)
- Dietary Fats promotes the reaction [Acrylamide results in increased detection of oxidative stress], in Epididymis (PMID 20158387)
- Acrylamide results in increased DNA catabolic process, endonucleolytic, in Embryo, Mammalian (PMID 36997053)
- [Acrylamide results in increased DNA catabolic process, endonucleolytic] which results in increased expression of H2AX protein, in Embryo, Mammalian (PMID 36997053)
- Acrylamide affects DNA methylation, in Lung (PMID 30807115)
- Acrylamide affects DNA methylation, in Liver (PMID 30807115)
- Acrylamide results in decreased embryo development, in Oocytes (PMID 34569336)
- Acrylamide results in decreased embryonic cleavage, in Embryo, Mammalian (PMID 36997053)
- Acrylamide affects estrogen metabolic process, in Serum (PMID 34906654)
- [Acrylamide affects estrogen metabolic process] which results in decreased abundance of Estradiol, in Serum (PMID 34906654)
- Acrylamide affects fatty acid metabolic process, in Liver (PMID 34896238)
- Acrylamide affects the reaction [Streptozocin affects fatty acid metabolic process], in Liver (PMID 34896238)
- Acrylamide results in decreased fertilization, in Oocytes (PMID 34569336)
- [Acrylamide affects oocyte development] which results in decreased germinal vesicle, in Ovary, Oocytes (PMID 39082229)
- Acrylamide promotes the reaction [Dietary Fats results in increased gluconeogenesis], in Plasma (PMID 30409764)
- Acrylamide affects glutathione biosynthetic process, in Astrocytes, Cells, Cultured (PMID 28526328)
- Acrylamide results in decreased glutathione biosynthetic process, in Microglia, Cells, Cultured (PMID 28526328)
- Acrylamide affects glutathione metabolic process, in Thymus Gland (PMID 29168405)
- Acrylamide affects glutathione metabolic process, in Spleen (PMID 29168405)
- Acrylamide affects glutathione metabolic process, in Liver (PMID 34896238)
- [Acrylamide affects glutathione metabolic process] which affects the abundance of Glutathione, in Cerebellum (PMID 37540211)
- [Acrylamide affects glutathione metabolic process] which results in decreased abundance of Acrylamide, in Liver (PMID 34896238)
- [Acrylamide affects glutathione metabolic process] which results in decreased abundance of Glutathione, in Thymus Gland (PMID 29168405)
- [Acrylamide affects glutathione metabolic process] which results in decreased abundance of Glutathione, in Spleen (PMID 29168405)
- Acrylamide promotes the reaction [[Streptozocin affects glutathione metabolic process] which results in decreased abundance of Acrylamide], in Liver (PMID 34896238)
- Carnitine inhibits the reaction [[Acrylamide affects glutathione metabolic process] which results in decreased abundance of Glutathione], in Thymus Gland (PMID 29168405)
- IL1B gene mutant form inhibits the reaction [[Acrylamide affects glutathione metabolic process] which affects the abundance of Glutathione], in Cerebellum (PMID 37540211)
- Acrylamide promotes the reaction [Streptozocin results in decreased glutathione peroxidase activity], in Liver (PMID 34896238)
- Acrylamide results in decreased glutathione peroxidase activity, in Leydig Cells, Cell Line (PMID 31081568)
- Acrylamide results in decreased glutathione peroxidase activity, in Liver (PMID 34896238)
- Acrylamide results in decreased glutathione peroxidase activity, in Epididymis (PMID 20158387)
- Curcumin inhibits the reaction [Acrylamide results in decreased glutathione peroxidase activity], in Leydig Cells, Cell Line (PMID 31081568)
- Dietary Fats promotes the reaction [Acrylamide results in decreased glutathione peroxidase activity], in Epididymis (PMID 20158387)
- Acrylamide affects glycogen metabolic process, in Liver (PMID 34896238)
- [Acrylamide affects glycogen metabolic process] which results in decreased abundance of Glycogen, in Liver (PMID 34896238)
- [Streptozocin co-treated with Acrylamide] affects glycogen metabolic process, in Liver (PMID 34896238)
- [[Streptozocin co-treated with Acrylamide] affects glycogen metabolic process] which results in decreased abundance of Glycogen, in Liver (PMID 34896238)
- Acrylamide affects Golgi localization, in Embryo, Mammalian, Golgi Apparatus (PMID 36997053)
- Acrylamide results in decreased histone H3-K27 acetylation, in Lung (PMID 30807115)
- Acrylamide results in decreased histone H3-K27 acetylation, in Embryo, Mammalian (PMID 36997053)
- Acrylamide results in increased histone H3-K27 acetylation, in Liver (PMID 30807115)
- Acrylamide results in decreased histone H3-K27 trimethylation, in Embryo, Mammalian (PMID 36997053)
- Acrylamide results in decreased histone H3-K4 trimethylation, in Lung (PMID 30807115)
- Acrylamide results in decreased histone H3-K9 trimethylation, in Embryo, Mammalian (PMID 36997053)
- Acrylamide results in decreased histone H4-K20 dimethylation, in Lung (PMID 30807115)
- Acrylamide results in decreased histone H4-K20 methylation, in Lung (PMID 30807115)
- Acrylamide results in decreased histone H4-K20 trimethylation, in Lung (PMID 30807115)
- Acrylamide results in increased hydrogen peroxide biosynthetic process, in Leydig Cells, Cell Line (PMID 31081568)
- Acrylamide affects hydrogen peroxide metabolic process, in Leydig Cells, Cell Line (PMID 28067054)
- Acrylamide affects hydrogen peroxide metabolic process, in Sertoli Cells, Cell Line (PMID 28067054)
- [Acrylamide affects hydrogen peroxide metabolic process] which results in increased abundance of Hydrogen Peroxide, in Leydig Cells, Cell Line (PMID 28067054)
- [Acrylamide affects hydrogen peroxide metabolic process] which results in increased abundance of Hydrogen Peroxide, in Sertoli Cells, Cell Line (PMID 28067054)
- Acrylamide results in increased lactate dehydrogenase activity, in Leydig Cells, Cell Line (PMID 28067054)
- Acrylamide results in increased lactate dehydrogenase activity, in Sertoli Cells, Cell Line (PMID 28067054)
- [Acrylamide co-treated with Streptozocin] results in increased L-aspartate:2-oxoglutarate aminotransferase activity, in Serum (PMID 34896238)
- Acrylamide promotes the reaction [Dietary Fats results in increased L-aspartate:2-oxoglutarate aminotransferase activity] (PMID 30409764)
- Acrylamide promotes the reaction [Streptozocin results in increased leukocyte migration involved in inflammatory response], in Liver (PMID 34896238)
- Acrylamide results in increased leukocyte migration involved in inflammatory response, in Liver (PMID 34896238)
- [Acrylamide co-treated with Alcohols] results in decreased Leydig cell proliferation, in Leydig Cells (PMID 25034941)
- Acrylamide results in decreased Leydig cell proliferation, in Testis (PMID 36565847)
- Acrylamide results in decreased Leydig cell proliferation, in Leydig Cells (PMID 25034941)
- Acrylamide affects lipid catabolic process, in Thymus Gland (PMID 29168405)
- Acrylamide affects lipid catabolic process, in Spleen (PMID 29168405)
- Acrylamide affects lipid catabolic process, in Leydig Cells, Cell Line (PMID 28067054)
